immunomycin
Mus musculus, Comparative Toxicogenomics Database, MeSH C058028

Interactions in context:
- immunomycin inhibits the reaction [Sirolimus binds to FKBP1A protein] (PMID 7503980)

Effects on cell and tissue processes:
- immunomycin inhibits the reaction [Sirolimus results in increased apoptotic DNA fragmentation], in T-Lymphocytes, Cell Line (PMID 7728769)
- immunomycin inhibits the reaction [Sirolimus results in decreased cell population proliferation], in Muscle Cells, Cell Line, Tumor (PMID 7503980)
